A KEGG ortholog group

[Pathways]
- Cell adhesion molecules (map04514)
- IgSF CAM signaling (map04517)

This ortholog is SLIT and NTRK-like protein 4.
KEGG ortholog K25835
Symbol: SLITRK4

[Genes in model organisms]
- Homo sapiens (human): SLITRK4
- Mus musculus (house mouse): Slitrk4
- Rattus norvegicus (rat): Slitrk4
